Caption: Possible orientation of nuclear β-AR signaling complexes. Both the β1-AR, coupled to Gs, and the β3-AR, coupled to Gi, but not the β2-AR, are resident on the nuclear membrane, at least in rat and mouse adult ventricular cardiomyocytes (, ). How these receptors are trafficked to distinct endomembrane compartments is not well understood and could either be a result of receptor internalization from the cell surface or via de novo delivery from the biosynthetic pathway. The outer nuclear membrane is continuous with both the endoplasmic reticulum (ER) and the inner nuclear membrane, with which it is joined at the level of nuclear pore complex insertion. Ligand must be able to attain the space between the two nuclear membranes to activate these receptors, or receptors must be constitutively active. The possibility that there may be two distinct orientations for nuclear G protein-coupled receptors (GPCRs), i.e., either capable of delivering signals toward the cytosol or the nucleoplasm, is something that can only be explored in an intact cell context. Also, what the role of the nuclear pore complex is in determining the sidedness of nuclear GPCR signaling remains to be determined. C, COOH-terminus; N, NH2-terminus; AC, adenylyl cyclase; PI3K, phosphatidylinositol 3-kinase.
Paper: Nuclear GPCRs in cardiomyocytes: an insider’s view of β-adrenergic receptor signaling. George Vaniotis, et al. Am J Physiol Heart Circ Physiol. ;301(5):H1754-H1764. PMC5053813, F2
Pathway figure: Possible orientation of nuclear Beta-AR signaling complexes
